MNXR192776: reaction in the MetaNetX namespace

Reaction: pre-heme d1 (MNXM1100797) + Acceptor (MNXM8975) = Reduced acceptor (MNXM1102419) + heme d1 (MNXM56018)
Not balanced or not checked.
Compounds:
- pre-heme d1 (MNXM1100797; seedM:cpd34742), C34H28FeN4O10, charge -4, SMILES CC1=C(CCC(=O)[O-])C2=CC3=C(CCC(=O)[O-])C(C)=C4C=C5C(=O)[C@](C)(CC(=O)[O-])C6=[N+]5[Fe-2]5(N2C1=C[C+]1N5C(=C6)C(=O)[C@]1(C)CC(=O)[O-])N43
- Acceptor (MNXM8975; keggC:C00028)
- Reduced acceptor (MNXM1102419; keggC:C00030)
- heme d1 (MNXM56018; chebi:60549), C34H26FeN4O10, charge -4, SMILES CC1=C(/C=C/C(=O)[O-])C2=CC3=C(CCC(=O)[O-])C(C)=C4C=C5C(=O)[C@](C)(CC(=O)[O-])C6=[N+]5[Fe-2]5(N2C1=CC1=[N+]5C(=C6)C(=O)[C@]1(C)CC(=O)[O-])N43

The same reaction in each source database:
- KEGG R12698: Dihydro-heme d1 + Acceptor <=> Heme d1 + Reduced acceptor
